Schematic diagram illustrating the metabolic regulation of calcineurin and caspofungin to the farnesol–ergosterol pathway and Beta-glucan synthesis
Targeting calcineurin: a synergistic strategy with caspofungin to induce farnesol-mediated quorum sensing in Nakaseomyces glabrata—an inoculum-dependent tale. Yu-Ke Cen, et al. Biochem J. 2025 Dec;483(1). PMC12794322, F7

(A) Schematic diagram illustrating the impact of calcineurin deletion and sub-MIC caspofungin treatment on the transcription of DPP3 , FKS1 , FKS2 , and ERG11. Solid arrows represent regulatory relationships supported by qPCR results or the known roles of the corresponding enzymes in metabolic pathways. Dashed lines indicate proposed regulatory interactions based on experimental observations and hypothesized mechanisms. (B) Schematic diagram illustrating the role of calcineurin in fine-tuning the metabolic flux of ergosterol and farnesol, so as its consequential contributions to azole resistance and quorum sensing. CaN, calcineurin
